Organism: Homo sapiens

Complexes listed under this subunit:
1. [this subunit] x2, RIOX1 x2 [PDB; PDB:4y3o, PDB:4ccn, PDB:4ccm, PDB:4cco]

Subunit: RPL8